D-Glucose + G10499(n+1) <=> Sucrose + G10499(n)
KEGG reaction R06079

## Equation
D-Glucose + G10499(n+1) <=> Sucrose + G10499(n)

## Compounds
D-Glucose (C00031, C6H12O6)

## Enzymes
levansucrase (EC 2.4.1.10)

## Comment
Same as: R05140
